Thermodynamics of the reactions of retinal isomerase (EC 5.2.1.3), NIST TECRDB

all-trans-retinal(aq) = 11-cis-retinal(aq)
  Hubbard R.; J. Gen. Physiol.; 39 935 (1956). Method: spectrophotometry. Buffer: phosphate.
  - K' 0.05, T 309.15 K, pH 7, rating C